A KEGG ortholog group

Pathways
* Viral genome structure (map03230)
* Viral replication (map03240)
* Virion - Influenza virus (map03261)
* Influenza A (map05164)

Functional classification
* KEGG Orthology (KO) > Brite Hierarchies > Protein families: metabolism > Peptidases and inhibitors
* KEGG Orthology (KO) > Brite Hierarchies > Viral protein families > Viral proteins
* Peptidases and inhibitors > Serine peptidases > Family S62
* Viral proteins > -ssRNA viruses > Influenza A virus

The ortholog described above: Influenza virus polymerase acidic protein
KEGG ortholog K19390
Symbol: PA

References
* Fodor E and Smith M. The PA subunit is required for efficient nuclear accumulation of the PB1 subunit of the influenza A virus RNA polymerase complex. J Virol 78:9144-53 (2004) doi:10.1128/JVI.78.17.9144-9153.2004
